GRIN2B
Organism: Homo sapiens
Protein name: Glutamate receptor ionotropic, NMDA 2B

Ligands in cell-cell communication lists:
IL16 (Pro-interleukin-16): listed by CellPhoneDB (via LIANA), CellTalkDB, LIANA consensus, NicheNet v1, NicheNet v2, Qiao 2014; predicted; PMID 32103204
VEGFA (Vascular endothelial growth factor A, long form): listed by CellPhoneDB (via LIANA), CellTalkDB, LIANA consensus, NicheNet v1; predicted; PMID 32103204
D-Serine: listed by MEBOCOST, MetaLinksDB; metabolite receptor; metabolite activation
Glycine: listed by MEBOCOST, MetaLinksDB; metabolite receptor; metabolite activation
L-Aspartic acid: listed by MEBOCOST, MetaLinksDB; metabolite receptor; metabolite activation
L-Glutamic acid: listed by MEBOCOST, MetaLinksDB; metabolite receptor; metabolite activation
CDH2 (Cadherin-2): listed by NicheNet v1; predicted
DSG1 (Desmoglein-1): listed by NicheNet v1; predicted
Glu (made or released through GLS+SLC17A6+SLC17A7+SLC17A8): listed by NeuronChatDB; Neurotransmitter